Thyroxine biosynthesis

Organism: Homo sapiens
Source: Reactome R-HSA-209968; GO: thyroid hormone generation (GO:0006590)

Production and secretion of the thyroid hormone T3 (3,5,3'-triiodothyronine) and its inactive precursor T4 (3,5,3',5'-tetraiodothyronine) by thyroid follicular cells is triggered by Thyroid-stimulating hormone (TSH, thyrotropin). T3 and T4 is taken up by target cells where more T3 is produced by deiodinating T4. Ultimately T3 binds to thyroid hormone receptors in the nucleus and regulates the target cell's gene expression (reviewed in Carvalho & Dupuy, 2017; Jing & Zhang, 2022). In the thyroid, follicular cells form a compartment that traps iodide imported from the blood plasma. T3/T4 synthesis proceeds on thyroglobulin (TG) as a platform; each monomer provides about 30 tyrosine (Tyr) residues for iodination. TG carrying the iodinated Tyr residues is then imported into follicular cells and cleaved in lysosomes, releasing T3, T4 and other iodinated tyrosines. Released iodide is recycled. Finally T3 and T4 are exported to the blood (reviewed in Carvalho & Dupuy, 2017; Jing & Zhang, 2022).
PMID: 3297964

Part of: Metabolism of amine-derived hormones
Sub-pathways:
- Regulation of thyroid hormone activity

Steps, following the curated links (steps without a link are placed after those that make their inputs):

(1) Monoiodinated tyrosine can be deiodinated
Equation: NADPH + MIT → NADP+ + L-Tyr + I-
Location: extracellular region
Catalyst: IYD:FMN [plasma membrane], iodotyrosine deiodinase activity (EC 1.21.1.1)
The human iodotyrosine dehalogenase 1 (DEHAL1) gene is composed of six exons. Two isoforms (DEHAL1 and DEHAL1B) have been published, both of which have a nitroreductase domain and arise from differential splicing in exon 5. The DEHAL1 isoform is a transmembrane protein that catalyzes the NADPH-dependent deiodination of monoiodotyrosine (MIT) and diiodotyrosine (DIT).
Where:
  MIT = 3-iodo-L-tyrosine
  L-Tyr = L-tyrosine zwitterion
  I- = iodide
  IYD:FMN = complex of FMN, IYD
PMID: 16910871
Followed by: step 7

(2) Iodide is organified
Equation: H2O2 + NADPH + H+ + 2 I- → I2 + 2 H2O + NADP+
Location: extracellular region
Catalyst: p-DUOX1,2:DUOXA1,2:TPO:CAV1:TXNDC11 [plasma membrane], halogenase activity (active unit: TPO:Ca2+:heme)
Thyroid peroxidase (TPO) catalyzes the iodination of tyrosine (Tyr) residues of the thyroglobulin (TG) dimer, using iodide (I-) and hydrogen peroxide (H2O2) (Alexander, 1961; Nakamura et al., 1984; Taurog et al., 1996; Kessler et al., 2007). Cofactors of TPO are Ca2+ and Heme b (Baker et al., 2023). Eight Tyr residues on each TG monomer are monoiodinated, four of them will be iodine acceptors in the subsequent hormonogenic coupling reaction, and four are donors: Tyr-24, -108, -149, -243, -1310, -2540, -2573, and -2766 (Coscia et al., 2020). TPO can also form elemental iodine (I2) when no TG is immediately available (Lagorce et al., 1991).
TPO is part of the thyroxisome, a complex consisting of at least Dual oxidase (DUOX1/2) (Fortunato et al., 2010), Dual oxidase maturation factor 1/2 (DUOXA1/2) (Grasberger & Refetoff, 2006) and Thioredoxin domain-containing protein 11 (TXNDC11, EFP1) (Wang et al., 2005), which is bound to Caveolin-1 (CAV1) (Senou et al., 2009) structures on the extracellular side of the apical plasma membrane of thyroid cells (reviewed in Godlevska & Banga, 2019; Jing & Zhang, 2022).
Mutations in the TPO gene can cause Thyroid dyshormonogenesis 2A (TDH2A; MIM:274500; see, e.g. Calaciura et al., 2002; Wu et al., 2002).
Where:
  I2 = diiodine
  p-DUOX1,2:DUOXA1,2:TPO:CAV1:TXNDC11 = any of p-DUOX1:DUOXA1:TPO:CAV1:TXNDC11, p-DUOX2:DUOXA2:TPO:CAV1:TXNDC11
  p-DUOX1:DUOXA1:TPO:CAV1:TXNDC11 = complex of DUOXA1, TXNDC11, CAV1, p-DUOX1:Ca2+, TPO:Ca2+:heme
  p-DUOX1:Ca2+ = complex of p-S955,S1217-DUOX1, Ca2+
  p-S955,S1217-DUOX1: with O-phospho-L-serine at 955, O-phospho-L-serine at 1217
  TPO:Ca2+:heme = complex of heme, Ca2+, TPO
  heme = ferroheme b(2-)
  p-DUOX2:DUOXA2:TPO:CAV1:TXNDC11 = complex of TXNDC11, DUOXA2, CAV1, TPO:Ca2+:heme, p-DUOX2:Ca2+
  p-DUOX2:Ca2+ = complex of p-DUOX2, Ca2+
  p-DUOX2: with phosphorylated residue
PMID: 1722671
Followed by: step 3, step 7

(3) Tyrosine is diiodinated
Equation: H2O2 + NADPH + H+ + L-Tyr + 2 I- → 2 H2O + NADP+ + DIT
Location: extracellular region
Catalyst: p-DUOX1,2:DUOXA1,2:TPO:CAV1:TXNDC11 [plasma membrane], halogenase activity (active unit: TPO:Ca2+:heme)
Thyroid peroxidase (TPO) catalyzes the iodination of iodotyrosine residues of the thyroglobulin (TG) dimer, using iodide (I-) and hydrogen peroxide (H2O2) (Alexander, 1961; Nakamura et al., 1984; Taurog et al., 1996; Kessler et al., 2007). Cofactors of TPO are Ca2+ and Heme b (Baker et al., 2023).
TPO is part of the thyroxisome, a complex consisting of at least Dual oxidase (DUOX1/2) (Fortunato et al., 2010), Dual oxidase maturation factor 1/2 (DUOXA1/2) (Grasberger & Refetoff, 2006) and Thioredoxin domain-containing protein 11 (TXNDC11, EFP1) (Wang et al., 2005), which is bound to Caveolin-1 (CAV1) (Senou et al., 2009) structures on the extracellular side of the apical plasma membrane of thyroid cells (reviewed in Godlevska & Banga, 2019; Jing & Zhang, 2022).
Mutations in the TPO gene can cause Thyroid dyshormonogenesis 2A (TDH2A; MIM:274500; see, e.g. Calaciura et al., 2002; Wu et al., 2002).
Where:
  DIT = 3,5-diiodo-L-tyrosinate(1-)
PMID: 67547
Followed by: step 6, step 4, step 8

(4) Diiodinated tyrosine can be deiodinated
Equation: DIT + NADPH → NADP+ + L-Tyr + 2 I-
Location: extracellular region
Catalyst: IYD:FMN [plasma membrane], iodotyrosine deiodinase activity (EC 1.21.1.1)
The human iodotyrosine dehalogenase 1 (DEHAL1) gene is composed of six exons. Two isoforms (DEHAL1 and DEHAL1B) have been published, both of which have a nitroreductase domain and arise from differential splicing in exon 5. The DEHAL1 isoform is a transmembrane protein that catalyzes the NADPH-dependent deiodination of monoiodotyrosine (MIT) and diiodotyrosine (DIT).
PMID: 16910871
Followed by: step 3

(5) Iodide is taken up by thyroid epithelial cells
Equation: 2 Na+ [extracellular region] + I- [extracellular region] → 2 Na+ [cytosol] + I- [cytosol]
Catalyst: SLC5A5 [plasma membrane], iodide transmembrane transporter activity
Iodide (I-) is transported from blood serum into the thyroid cell by the Na+/I- (sodium/iodide) symporter (NIS, SLC5A5) (Smanik et al., 1996). This intrinsic membrane protein uses energy from the inward movement of Na+ to drive the process and accumulate I- in the cell, maintaining a cellular concentration up to 40 times that of the serum concentration. This process, also called the iodide trap, is stimulated by TSH (thyroid stimulating hormone) and is saturable by large amounts of I- (reviewed in Alotaibi et al., 2017; Ravera et al., 2017). The inward movement of Na+ is driven by the charge and Na+ concentration imbalance caused by outwards pumping of Na+ by the Na/K-ATPase. Membrane retention and accumulation of SLC5A5 increases when it is bound to EZR, likely by anchoring it to the cytoskeleton (Faria et al., 2021). Mutations in SLC5A5 are the cause of thyroid dyshormonogenesis 1 (TDH1; MIM:274400) leading to hypothyroidism (reviewed in Ravera et al., 2017).
PMID: 8806637, 28117294, 28192058

(6) Two DITs combine to form thyroxine
Equation: 2 DIT → L-Ala + T4
Location: extracellular region
Catalyst: p-DUOX1,2:DUOXA1,2:TPO:CAV1:TXNDC11 [plasma membrane], halogenase activity (active unit: TPO:Ca2+:heme)
Positive regulators: TSH
TPO catalyzes the transfer of a 4-hydroxy-3,5-diiodophenyl moiety from a donor diiodotyrosine (DIT) residue to an acceptor DIT residue, consuming H2O2 and forming T4 on the acceptor and dehydroalanine on the donor residue (Taurog et al., 1996). A total of seven T4 molecules are synthesized per TG dimer: each dimer has two of the Tyr-24, Tyr-1310, and Tyr-2573 acceptor residues (one per monomer) and a single Tyr-2766 acceptor at the dimer interface (Coscia et al., 2020). This is also called the thyroid hormonogenic coupling reaction.
TPO is part of the thyroxisome, a complex consisting of at least Dual oxidase (DUOX1/2) (Fortunato et al., 2010), Dual oxidase maturation factor 1/2 (DUOXA1/2) (Grasberger & Refetoff, 2006) and Thioredoxin domain-containing protein 11 (TXNDC11, EFP1) (Wang et al., 2005), which is bound to Caveolin-1 (CAV1) (Senou et al., 2009) structures on the extracellular side of the apical plasma membrane of thyroid cells (reviewed in Godlevska & Banga, 2019; Jing & Zhang, 2022).
Mutations in the TPO gene can cause Thyroid dyshormonogenesis 2A (TDH2A; MIM:274500; see, e.g. Calaciura et al., 2002; Wu et al., 2002).
Where:
  L-Ala = L-alanine zwitterion
  T4 = L-thyroxine zwitterion
  TSH = complex of TSHB, CGA {glycosylated residue at 76, glycosylated residue at 102}
PMID: 67547
Leads on, in another pathway, to: Thyroxine is deiodinated to triiodothyronine (in Regulation of thyroid hormone activity)

(7) Tyrosine is monoiodinated
Equation: I2 + L-Tyr → MIT + HI
Location: extracellular region
Catalyst: p-DUOX1,2:DUOXA1,2:TPO:CAV1:TXNDC11 [plasma membrane], halogenase activity (active unit: TPO:Ca2+:heme)
Thyroid peroxidase (TPO) catalyzes the iodination of iodotyrosine residues of the thyroglobulin (TG) dimer, using iodide (I-) and hydrogen peroxide (H2O2) (Alexander, 1961; Nakamura et al., 1984; Taurog et al., 1996; Kessler et al., 2007). Cofactors of TPO are Ca2+ and Heme b (Baker et al., 2023).
TPO is part of the thyroxisome, a complex consisting of at least Dual oxidase (DUOX1/2) (Fortunato et al., 2010), Dual oxidase maturation factor 1/2 (DUOXA1/2) (Grasberger & Refetoff, 2006) and Thioredoxin domain-containing protein 11 (TXNDC11, EFP1) (Wang et al., 2005), which is bound to Caveolin-1 (CAV1) (Senou et al., 2009) structures on the extracellular side of the apical plasma membrane of thyroid cells (reviewed in Godlevska & Banga, 2019; Jing & Zhang, 2022).
Mutations in the TPO gene can cause Thyroid dyshormonogenesis 2A (TDH2A; MIM:274500; see, e.g. Calaciura et al., 2002; Wu et al., 2002).
Where:
  HI = hydrogen iodide
PMID: 67547
Followed by: step 8

(8) DIT and MIT combine to form triiodothyronine
Equation: DIT + MIT → T3 + L-Ala
Location: extracellular region
Catalyst: p-DUOX1,2:DUOXA1,2:TPO:CAV1:TXNDC11 [plasma membrane], halogenase activity (active unit: TPO:Ca2+:heme)
Positive regulators: TSH
A small fraction of TG tyrosines are incompletely iodinated, depending on iodide availability. TPO catalyzes the transfer of a 4-hydroxy-3,5-diiodophenyl moiety from a donor diiodotyrosine (DIT) residue to an acceptor monoiodotyrosine (MIT) residue, consuming H2O2 and forming T3 on the acceptor and dehydroalanine on the donor residue (Taurog et al., 1996). In this example reaction a total of seven T3 molecules are synthesized per TG dimer: each dimer has two of the Tyr-24, Tyr-1310, and Tyr-2573 acceptor residues (one per monomer) and a single Tyr-2766 acceptor at the dimer interface (Coscia et al., 2020). This is also called the thyroid hormonogenic coupling reaction.
TPO is part of the thyroxisome, a complex consisting of at least Dual oxidase (DUOX1/2) (Fortunato et al., 2010), Dual oxidase maturation factor 1/2 (DUOXA1/2) (Grasberger & Refetoff, 2006) and Thioredoxin domain-containing protein 11 (TXNDC11, EFP1) (Wang et al., 2005), which is bound to Caveolin-1 (CAV1) (Senou et al., 2009) structures on the extracellular side of the apical plasma membrane of thyroid cells (reviewed in Godlevska & Banga, 2019; Jing & Zhang, 2022).
Mutations in the TPO gene can cause Thyroid dyshormonogenesis 2A (TDH2A; MIM:274500; see, e.g. Calaciura et al., 2002; Wu et al., 2002).
Where:
  T3 = 3,3',5-triiodo-L-thyronine zwitterion
PMID: 67547

(9) DUOX1 reduces O2 to H2O2
Equation: O2 + NADPH + H+ → H2O2 + NADP+
Location: extracellular region
Catalyst: p-DUOX1:DUOXA1:TPO:CAV1:TXNDC11 [plasma membrane], NAD(P)H oxidase H2O2-forming activity (active unit: p-S955,S1217-DUOX1) (EC 1.6.3.1)
Dual oxidase 1 (DUOX1) mediates the generation of hydrogen peroxide (H2O2) from oxygen and NADPH, which is required for the activity of thyroid peroxidase for thyroid hormone formation and lactoperoxidase. The NADPH oxidase activity requires the presence of calcium (Edens et al. 2001, Ameziane-El-Hassani et al. 2005). DUOX1 and DUOX2 have different activation pathways (Rigutto et al., 2009).
DUOX1/2 is part of the thyroxisome, a complex consisting of at least DUOX1/2, Dual oxidase maturation factor 1/2 (DUOXA1/2)(Grasberger & Refetoff, 2006), Thyroid peroxidase (TPO)(Fortunato et al., 2010) and Thioredoxin domain-containing protein 11 (TXNDC11, EFP1)(Wang et al., 2005), which is bound to Caveolin-1 (CAV1)(Senou et al., 2009) structures on the extracellular side of the apical plasma membrane of thyroid cells (reviewed in Jing & Zhang, 2022).
PMID: 19144650, 20826581, 15972824, 19435853, 11514595, 15561711, 36187113, 16651268
Leads on, in another pathway, to: Lactoperoxidase (LPO) produces OSCN- (in Events associated with phagocytolytic activity of PMN cells)

Genes (sub-pathways included) (14): CAV1, CGA, DIO1, DIO2, DIO3, DUOX1, DUOX2, DUOXA1, DUOXA2, IYD, SLC5A5, TPO, TSHB, TXNDC11